Metabolic changes associated with overall survival in NSCLC patients
Metabolites as Prognostic Markers for Metastatic Non-Small Cell Lung Cancer (NSCLC) Patients Treated with First-Line Platinum-Doublet Chemotherapy. Desirée Hao, et al. Cancers (Basel). 2020 Jul;12(7):1926. PMC7409233, Figure 3

Metabolic changes associated with overall survival in NSCLC patients. Alteration in glutathione metabolic pathway is apparent from association of 2-hydroxybutyrate and survival. In addition, methylation pathways (formate, glycine), triglyceride and sphingomyelin metabolism are also associated to overall survival. FA: fatty acid, TG: triacylglycerol, S1P: Sphingosine-1-phosphate; SM: Sphingomyelin, SAM: S-adenosylmethionine, GSH: reduced glutathione, ROS: Reactive oxygen species, 2-HB: 2-hydroxybutyrate.
